A lipid-related gene of Arabidopsis thaliana (LIPID MAPS Proteome Database).

EC Number: 2.3.1.75
Catalytic Activity: Acyl-CoA + a long-chain alcohol = CoA + a long-chain ester.
Function: Catalyzes the final step in the synthesis of long-chain linear esters (waxes). {ECO:0000250}.
Similarity: Belongs to the wax synthase family. {ECO:0000305}.
Subcellular Location: Membrane {ECO:0000305}; Multi-pass membrane protein {ECO:0000305}.
BioCyc pathways: cuticular wax biosynthesis; wax esters biosynthesis I
GO function: long-chain-alcohol O-fatty-acyltransferase activity (IEA)
GO process: lipid metabolic process (IEA)
GO component: integral component of membrane (IEA)
Domains: Wax synthase

This is AT5G55340, putative long-chain-alcohol O-fatty-acyltransferase 5 (Arabidopsis thaliana).